RbsR regulon
Escherichia coli K-12 MG1655, RegulonDB 14.5

The transcription factor RbsR, for "Ribose Repressor," is negatively autoregulated and controls the transcription of the operon involved in ribose catabolism and transport. Transcription of this operon is induced when E. coli is grown in the absence of glucose and when the physiological inducer D-ribose binds to the RbsR repressor. When D-ribose binds to RbsR, the protein becomes inactive because the binding affinity of RbsR decreases RbsR represses not only the rbs operon for transport and utilization of D-ribose but also the de novo synthesis of purine nucleotides from D-ribose 5-phosphate. In the presence of the inducer D-ribose, RbsR activates the salvage pathway of purine nucleotide synthesis. Although little is known about the mechanism of regulation of the RbsR transcription factor, Mauzy et al. in 1992 demonstrated that this regulator acts as a repressor by binding to cis-acting elements, which have a conserved inverted repeat sequence and overlap the rbsD promoter RbsR belongs to the GalR/LacI family, which forms a bundle of four helices characteristic of proteins of an HTH DNA contact motif.

Encoded by: rbsR
Also called: RbsR; regulator for rbs operon
Active forms: RbsR, RbsR-D-ribose
Effectors that activate it: D-ribose
Regulator type: transcription factor
Targets: 12 genes (3 activated, 9 repressed, 0 both)
Site symmetry: inverted-repeat
Sequences: binding site in capitals, flanks in lower case

Regulated transcription units and genes:
- purHD (promoter purHp, sigma70): purH, bifunctional AICAR transformylase/IMP cyclohydrolase; purD, phosphoribosylamine—glycine ligase
    repressor, site ttcgcgagcgTTGCGCAAACGTTTTCGTTAcaatgcgggc at -20.5 from the transcription start; confirmed evidence (automated inference based on similarity to consensus sequences; binding of purified proteins; gene expression analysis; high-throughput genomic selex-chip evidence). PMID 23651393
- add (promoter addp6, sigma70): add, adenosine deaminase
    activator when bound to D-ribose, site attgcgcaacGTAAAAAATCGTTGCGCAATcgtggatttt at -47.5 from the transcription start; confirmed evidence (automated inference based on similarity to consensus sequences; binding of purified proteins; gene expression analysis; high-throughput genomic selex-chip evidence). PMID 23651393
- udk-dcd: udk, uridine/cytidine kinase; dcd, dCTP deaminase
    activator when bound to D-ribose, site agacctggtcGCCAGTATTCGTTTCTGTGTttatgctagt at -281.5 from the first gene; strong evidence (automated inference based on similarity to consensus sequences; binding of purified proteins; gene expression analysis). PMID 23651393
- rbsDACBZKR (promoter rbsDp, sigma70): rbsD, D-ribose pyranase; rbsA, ribose ABC transporter ATP binding subunit; rbsC, ribose ABC transporter membrane subunit; rbsB, ribose ABC transporter periplasmic binding protein; rbsZ, small regulatory RNA RbsZ; rbsK, ribokinase; rbsR, DNA-binding transcriptional dual regulator RbsR
    repressor, site aaactgtgggTCAGCGAAACGTTTCGCTGAtggagaaaaa at 8.5 from the transcription start; confirmed evidence (binding of purified proteins; automated inference based on similarity to consensus sequences; gene expression analysis; high-throughput dna affinity purification (dap) sequencing; high-throughput genomic selex-chip evidence). PMID 1304369, 23651393, 34824476
